Pathway figure: PPI induces protective autophagy through the PI3K/AKT/mTOR pathway by inhibiting AKT (S473), mTOR (S2448), p70S6K (T389), and 4EBP1 (T37/46) and increasing the conversion of LC3I conversion into LC3II
Paper: Natural Polyphyllins (I, II, D, VI, VII) Reverses Cancer Through Apoptosis, Autophagy, Mitophagy, Inflammation, and Necroptosis. Bashir Ahmad, et al. Onco Targets Ther. 2021;14:1821-1841. PMC7956893, F5
Possible Homo sapiens genes, matched automatically to the figure's text: EGF, MTOR, RICTOR

Caption: PPI induces protective autophagy through the PI3K/AKT/mTOR pathway by inhibiting AKT (S473), mTOR (S2448), p70S6K (T389), and 4EBP1 (T37/46) and increasing the conversion of LC3I conversion into LC3II. EGF markedly increases the phosphorylation of Akt and p70S6K and reverses LC3II, suggesting the autophagy is due to the PI3K/AKT/mTOR pathway. In the PI3K/AKT/mTOR pathway, PPVII inhibits PI3K Akt and mTOR activated mTOR (ser2448), total mTOR Raptor, Rictor and GβL in a dose-dependent manner. PPVII also increases AMPK phosphorylation, which further inhibits mTOR and induces autophagy in HepG-2 cells by modulating the AMPK/mTOR pathway. PPG or PPVII induces autophagy through the Akt, p38MAPK, ERK1/2, and JNK pathways. PPG or PPVII activates JNK1/2 and inhibits Akt, p38 MAPK, and ERK1/2, which further increase the conversion of LC3I to LC3II, P62 degradation, and formation of LC3-positive structures or LC3 puncta. Furthermore, PPVII treatment decreases the level of total Bcl-2 decreases but increases those of p-Bcl-2 and Beclin. The AKT inhibitor (LY294002) and JNK1/2 inhibitor (SP600125) increase, suggesting that PPG induces autophagy via the Akt, p38 MAPK, and JNK1/2 pathways. Moreover, LY294002, U0126, and SP600125 significantly attenuate PG-induced LC3-II activation, suggesting that the activation of ERK1/2 and JNK1/2 is involved in PG-induced autophagy.
